PRRC2A (Homo sapiens): relations recorded in Comparative Toxicogenomics Database
This database curates links between chemicals and genes. Its gene-to-gene pairs are inferred by rule, often only because both genes are linked to the same chemical, so the cited papers may not show a direct effect.

PRRC2A has its expression controlled by TP53 [PMID 19946333].
PRRC2A has its state changed by OGA.
PRRC2A is affected by (+)-catechin [PMID 15465739]; 4,4'-sulfonyldiphenol [PMID 31601247]; Arsenic [PMID 25304211]; CGP 52608 [PMID 28238834]; Delta(9)-tetrahydrocannabinol [PMID 29691375]; Enterolactone [PMID 19167446]; FR900359 [PMID 37730182]; Flavonoids analog [PMID 15465739]; N(alpha)-methyl-L-tryptophan [PMID 31054353]; Resveratrol [PMID 12002526, 23557933]; aflatoxin B1 [PMID 30157460]; atrazine [PMID 22378314]; benzo[a]pyrene [PMID 30157460]; benzo[e]pyrene [PMID 30157460]; bisphenol A [PMID 31601247, 37567409]; butanal [PMID 26079696]; caffeine [PMID 35688186]; cisplatin [PMID 27594783]; coumarin [PMID 35688186]; coumestrol [PMID 19167446]; dicrotophos [PMID 28302478]; enzyme inhibitor [PMID 23301498]; fulvestrant [PMID 31601247]; ivermectin [PMID 32959892]; methapyrilene [PMID 30157460].
PRRC2A is affected by ozone [PMID 35430440]; paracetamol [PMID 22230336]; polyphenol [PMID 15465739]; progesterone [PMID 18070364]; ribonucleotide; urethane [PMID 28818685].
PRRC2A is in a complex with RORA.